ATR (ataxia telangiectasia and Rad3 related) (part 2 of 2)
Signalling relations curated in SPIKE. Organism: Homo sapiens.

- Downstream: ATR regulates (effect not stated) BAP1 by phosphorylation. Stokes et al (Comb Lab) [Stokes 2007, PMID 18077418]
- Downstream: ATR activates (+) PRKDC by phosphorylation [Yajima 2006, PMID 16908529] [Stokes 2007, PMID 18077418]
- Downstream: ATR regulates (effect not stated) DDX18 by phosphorylation. Stokes et al (Comb Lab) [Stokes 2007, PMID 18077418]
- Downstream: ATR regulates (effect not stated) DHX9 by phosphorylation. Stokes et al (Comb Lab) [Stokes 2007, PMID 18077418]
- Downstream: ATR regulates (effect not stated) DFFA by phosphorylation. Stokes et al (Comb Lab) [Stokes 2007, PMID 18077418]
- Downstream: ATR regulates (effect not stated) DHPS by phosphorylation. Stokes et al (Comb Lab) [Stokes 2007, PMID 18077418]
- Downstream: ATR regulates (effect not stated) DVL1 by phosphorylation. Stokes et al (Comb Lab) [Stokes 2007, PMID 18077418]
- Downstream: ATR regulates (effect not stated) EEA1 by phosphorylation. Stokes et al (Comb Lab) [Stokes 2007, PMID 18077418]
- Downstream: ATR regulates (effect not stated) ELL by phosphorylation. Stokes et al (Comb Lab) [Stokes 2007, PMID 18077418]
- Downstream: ATR regulates (effect not stated) LIMA1 by phosphorylation. Stokes et al (Comb Lab) [Stokes 2007, PMID 18077418]
- Downstream: ATR regulates (effect not stated) EYA3 by phosphorylation. Stokes et al (Comb Lab) [Stokes 2007, PMID 18077418]
- Downstream: ATR regulates (effect not stated) DCUN1D1 by phosphorylation. Stokes et al (Comb Lab) [Stokes 2007, PMID 18077418]
- Downstream: ATR regulates (effect not stated) CGN by phosphorylation. Stokes et al (Comb Lab) [Stokes 2007, PMID 18077418]
- Downstream: ATR regulates (effect not stated) CHD5 by phosphorylation. Stokes et al (Comb Lab) [Stokes 2007, PMID 18077418]
- Downstream: ATR regulates (effect not stated) CENPF by phosphorylation. Stokes et al (Comb Lab) [Stokes 2007, PMID 18077418]
- Downstream: ATR regulates (effect not stated) TRMT6 by phosphorylation. Stokes et al (Comb Lab) [Stokes 2007, PMID 18077418]
- Downstream: ATR regulates (effect not stated) GPS1 by phosphorylation. Stokes et al (Comb Lab) [Stokes 2007, PMID 18077418]
- Downstream: ATR regulates (effect not stated) CUX1 by phosphorylation. Stokes et al (Comb Lab) [Stokes 2007, PMID 18077418]
- Downstream: ATR inhibits (-) CLSPN by phosphorylation. Stokes et al (Comb Lab) [Trenz 2008, PMID 18309293] [Stokes 2007, PMID 18077418]
- Downstream: ATR regulates (effect not stated) LUC7L3 by phosphorylation. Stokes et al (Comb Lab) [Stokes 2007, PMID 18077418]
- Downstream: ATR regulates (effect not stated) CCNC by phosphorylation. Stokes et al (Comb Lab) [Stokes 2007, PMID 18077418]
- Downstream: ATR regulates (effect not stated) DAXX by phosphorylation. Stokes et al (Comb Lab) [Stokes 2007, PMID 18077418]
- Downstream: ATR regulates (effect not stated) SLC4A1AP by phosphorylation. Stokes et al (Comb Lab) [Stokes 2007, PMID 18077418]
- Downstream: ATR regulates (effect not stated) NCAPD3 by phosphorylation. Stokes et al (Comb Lab) [Stokes 2007, PMID 18077418]
- Downstream: ATR regulates (effect not stated) ILF2 by phosphorylation. Stokes et al (Comb Lab) [Stokes 2007, PMID 18077418]
- Downstream: ATR activates (+) RPA2 by phosphorylation [Auclair 2009, PMID 19440044]
- Downstream: ATR regulates (effect not stated) MAP1B by phosphorylation. Stokes et al (Comb Lab) [Stokes 2007, PMID 18077418]
- Downstream: ATR regulates (effect not stated) MAGED2 by phosphorylation. Stokes et al (Comb Lab) [Stokes 2007, PMID 18077418]
- Downstream: ATR regulates (effect not stated) MAF1 by phosphorylation. Stokes et al (Comb Lab) [Stokes 2007, PMID 18077418]
- Downstream: ATR regulates (effect not stated) KLHL42 by phosphorylation. Stokes et al (Comb Lab) [Stokes 2007, PMID 18077418]
- Downstream: ATR regulates (effect not stated) UBXN7 by phosphorylation. Stokes et al (Comb Lab) [Stokes 2007, PMID 18077418]
- Downstream: ATR regulates (effect not stated) RTF1 by phosphorylation. Stokes et al (Comb Lab) [Stokes 2007, PMID 18077418]
- Downstream: ATR regulates (effect not stated) FANCD2 by phosphorylation. Stokes et al (Comb Lab) [Stokes 2007, PMID 18077418] [Stiff 2005, PMID 15616588] [Harper 2007, PMID 18082599]
- Downstream: ATR regulates (effect not stated) FEZ2 by phosphorylation. Stokes et al (Comb Lab) [Stokes 2007, PMID 18077418]
- Downstream: ATR activates (+) POLN by phosphorylation [Gohler 2011, PMID 21242293]
- Downstream: ATR regulates (effect not stated) GOLGA2 by phosphorylation. Stokes et al (Comb Lab) [Stokes 2007, PMID 18077418]
- Downstream: ATR regulates (effect not stated) FOXJ2 by phosphorylation. Stokes et al (Comb Lab) [Stokes 2007, PMID 18077418]
- Downstream: ATR regulates (effect not stated) CLP1 by phosphorylation. Stokes et al (Comb Lab) [Stokes 2007, PMID 18077418]
- Downstream: ATR regulates (effect not stated) MACROH2A1 by phosphorylation. Stokes et al (Comb Lab) [Stokes 2007, PMID 18077418]
- Downstream: ATR regulates (effect not stated) NKAP by phosphorylation. Stokes et al (Comb Lab) [Stokes 2007, PMID 18077418]
- Downstream: ATR regulates (effect not stated) ACSM5 by phosphorylation. Stokes et al (Comb Lab) [Stokes 2007, PMID 18077418]
- Downstream: ATR regulates (effect not stated) PUS10 by phosphorylation. Stokes et al (Comb Lab) [Stokes 2007, PMID 18077418]
- Downstream: ATR regulates (effect not stated) CCDC82 by phosphorylation. Stokes et al (Comb Lab) [Stokes 2007, PMID 18077418]
- Downstream: ATR regulates (effect not stated) NBN by phosphorylation. Stokes et al (Comb Lab) [Stokes 2007, PMID 18077418]
- Downstream: ATR regulates (effect not stated) NDRG3 by phosphorylation. Stokes et al (Comb Lab) [Stokes 2007, PMID 18077418]
- Downstream: ATR regulates (effect not stated) ILF3 by phosphorylation. Stokes et al (Comb Lab) [Stokes 2007, PMID 18077418]
- Downstream: ATR regulates (effect not stated) NUCLEOLIN by phosphorylation. Stokes et al (Comb Lab) [Stokes 2007, PMID 18077418]
- Downstream: ATR regulates (effect not stated) NCOA2 by phosphorylation. Stokes et al (Comb Lab) [Stokes 2007, PMID 18077418]
- Downstream: ATR regulates (effect not stated) EP400 by phosphorylation. Stokes et al (Comb Lab) [Stokes 2007, PMID 18077418]
- Downstream: ATR regulates (effect not stated) OGFR by phosphorylation. Stokes et al (Comb Lab) [Stokes 2007, PMID 18077418]
- Downstream: ATR regulates (effect not stated) NUP107 by phosphorylation. Stokes et al (Comb Lab) [Stokes 2007, PMID 18077418]
- Downstream: ATR regulates (effect not stated) NIPBL by phosphorylation. Stokes et al (Comb Lab) [Stokes 2007, PMID 18077418]
- Downstream: ATR regulates (effect not stated) PCDHGA10 by phosphorylation. Stokes et al (Comb Lab) [Stokes 2007, PMID 18077418]
- Downstream: ATR regulates (effect not stated) AFF4 by phosphorylation. Stokes et al (Comb Lab) [Stokes 2007, PMID 18077418]
- Downstream: ATR regulates (effect not stated) ZC3HAV1L by phosphorylation. Stokes et al (Comb Lab) [Stokes 2007, PMID 18077418]
- Downstream: ATR regulates (effect not stated) METTL16 by phosphorylation. Stokes et al (Comb Lab) [Stokes 2007, PMID 18077418]
- Downstream: ATR regulates (effect not stated) MIER1 by phosphorylation. Stokes et al (Comb Lab) [Stokes 2007, PMID 18077418]
- Downstream: ATR regulates (effect not stated) MSL1 by phosphorylation. Stokes et al (Comb Lab) [Stokes 2007, PMID 18077418]
- Downstream: ATR regulates (effect not stated) MON1A by phosphorylation. Stokes et al (Comb Lab) [Stokes 2007, PMID 18077418]
- Downstream: ATR regulates (effect not stated) MYBBP1A by phosphorylation. Stokes et al (Comb Lab) [Stokes 2007, PMID 18077418]
- Downstream: ATR regulates (effect not stated) LRRC41 by phosphorylation. Stokes et al (Comb Lab) [Stokes 2007, PMID 18077418]
- Downstream: ATR regulates (effect not stated) NASP by phosphorylation. Stokes et al (Comb Lab) [Stokes 2007, PMID 18077418]
- Downstream: ATR regulates (effect not stated) KAT7 by phosphorylation. Stokes et al (Comb Lab) [Stokes 2007, PMID 18077418]
- Downstream: ATR regulates (effect not stated) ZNF280C by phosphorylation. Stokes et al (Comb Lab) [Stokes 2007, PMID 18077418]
- Downstream: ATR regulates (effect not stated) SRRM1 by phosphorylation. Stokes et al (Comb Lab) [Stokes 2007, PMID 18077418]
- Downstream: ATR regulates (effect not stated) TAF15 by phosphorylation. Stokes et al (Comb Lab) [Stokes 2007, PMID 18077418]
- Downstream: ATR regulates (effect not stated) TACC1 by phosphorylation. Stokes et al (Comb Lab) [Stokes 2007, PMID 18077418]
- Downstream: ATR regulates (effect not stated) TCEAL3 by phosphorylation. Stokes et al (Comb Lab) [Stokes 2007, PMID 18077418]
- Downstream: ATR regulates (effect not stated) TBCB by phosphorylation. Stokes et al (Comb Lab) [Stokes 2007, PMID 18077418]
- Downstream: ATR regulates (effect not stated) GTF2F2 by phosphorylation. Stokes et al (Comb Lab) [Stokes 2007, PMID 18077418]
- Downstream: ATR regulates (effect not stated) TFPT by phosphorylation. Stokes et al (Comb Lab) [Stokes 2007, PMID 18077418]
- Downstream: ATR regulates (effect not stated) GTF3C1 by phosphorylation. Stokes et al (Comb Lab) [Stokes 2007, PMID 18077418]
- Downstream: ATR regulates (effect not stated) RPA1 by phosphorylation. Stokes et al (Comb Lab) [Stokes 2007, PMID 18077418]
- Downstream: ATR regulates (effect not stated) SUGP2 by phosphorylation. Stokes et al (Comb Lab) [Stokes 2007, PMID 18077418]
- Downstream: ATR regulates (effect not stated) SEPTIN10 by phosphorylation. Stokes et al (Comb Lab) [Stokes 2007, PMID 18077418]
- Downstream: ATR regulates (effect not stated) UBXN1 by phosphorylation. Stokes et al (Comb Lab) [Stokes 2007, PMID 18077418]
- Downstream: ATR regulates (effect not stated) UBA2 by phosphorylation. Stokes et al (Comb Lab) [Stokes 2007, PMID 18077418]
- Downstream: ATR regulates (effect not stated) SHPRH by phosphorylation. Stokes et al (Comb Lab) [Stokes 2007, PMID 18077418]
- Downstream: ATR regulates (effect not stated) SH3KBP1 by phosphorylation. Stokes et al (Comb Lab) [Stokes 2007, PMID 18077418]
- Downstream: ATR regulates (effect not stated) SGO2 by phosphorylation. Stokes et al (Comb Lab) [Stokes 2007, PMID 18077418]
- Downstream: ATR regulates (effect not stated) SFSWAP by phosphorylation. Stokes et al (Comb Lab) [Stokes 2007, PMID 18077418]
- Downstream: ATR regulates (effect not stated) SHROOM4 by phosphorylation. Stokes et al (Comb Lab) [Stokes 2007, PMID 18077418]
- Downstream: ATR regulates (effect not stated) ARID4A by phosphorylation. Stokes et al (Comb Lab) [Stokes 2007, PMID 18077418]
- Downstream: ATR regulates (effect not stated) RANBP3 by phosphorylation. Stokes et al (Comb Lab) [Stokes 2007, PMID 18077418]
- Downstream: ATR regulates (effect not stated) SCAF8 by phosphorylation. Stokes et al (Comb Lab) [Stokes 2007, PMID 18077418]
- Downstream: ATR regulates (effect not stated) RBBP5 by phosphorylation. Stokes et al (Comb Lab) [Stokes 2007, PMID 18077418]
- Downstream: ATR regulates (effect not stated) RNF40 by phosphorylation. Stokes et al (Comb Lab) [Stokes 2007, PMID 18077418]
- Downstream: ATR regulates (effect not stated) RFC1 by phosphorylation. Stokes et al (Comb Lab) [Stokes 2007, PMID 18077418]
- Downstream: ATR regulates (effect not stated) RBM34 by phosphorylation. Stokes et al (Comb Lab) [Stokes 2007, PMID 18077418]
- Downstream: ATR regulates (effect not stated) TUT1 by phosphorylation. Stokes et al (Comb Lab) [Stokes 2007, PMID 18077418]
- Downstream: ATR regulates (effect not stated) CLIP1 by phosphorylation. Stokes et al (Comb Lab) [Stokes 2007, PMID 18077418]
- Downstream: ATR regulates (effect not stated) DPF2 by phosphorylation. Stokes et al (Comb Lab) [Stokes 2007, PMID 18077418]
- Downstream: ATR regulates (effect not stated) POP4 by phosphorylation. Stokes et al (Comb Lab) [Stokes 2007, PMID 18077418]
- Downstream: ATR regulates (effect not stated) POP1 by phosphorylation. Stokes et al (Comb Lab) [Stokes 2007, PMID 18077418]
- Downstream: ATR regulates (effect not stated) PHF14 by phosphorylation. Stokes et al (Comb Lab) [Stokes 2007, PMID 18077418]
- Downstream: ATR regulates (effect not stated) GPRC5A by phosphorylation. Stokes et al (Comb Lab) [Stokes 2007, PMID 18077418]
- Downstream: ATR regulates (effect not stated) PSTPIP2 by phosphorylation. Stokes et al (Comb Lab) [Stokes 2007, PMID 18077418]
- Downstream: ATR regulates (effect not stated) PSMD4 by phosphorylation. Stokes et al (Comb Lab) [Stokes 2007, PMID 18077418]
- Downstream: ATR regulates (effect not stated) PRUNE1 by phosphorylation. Stokes et al (Comb Lab) [Stokes 2007, PMID 18077418]
- Downstream: ATR regulates (effect not stated) PRCC by phosphorylation. Stokes et al (Comb Lab) [Stokes 2007, PMID 18077418]
- Downstream: ATR regulates (effect not stated) PPM1G by phosphorylation. Stokes et al (Comb Lab) [Stokes 2007, PMID 18077418]
- Downstream: ATR regulates (effect not stated) PPIE by phosphorylation. Stokes et al (Comb Lab) [Stokes 2007, PMID 18077418]
- Downstream: ATR regulates (effect not stated) ZBTB21 by phosphorylation. Stokes et al (Comb Lab) [Stokes 2007, PMID 18077418]
- Downstream: ATR regulates (effect not stated) ZNF318 by phosphorylation. Stokes et al (Comb Lab) [Stokes 2007, PMID 18077418]
- Downstream: ATR regulates (effect not stated) ZMYM4 by phosphorylation. Stokes et al (Comb Lab) [Stokes 2007, PMID 18077418]
- Downstream: ATR regulates (effect not stated) ZNF281 by phosphorylation. Stokes et al (Comb Lab) [Stokes 2007, PMID 18077418]
- Downstream: ATR regulates (effect not stated) ZNF638 by phosphorylation. Stokes et al (Comb Lab) [Stokes 2007, PMID 18077418]
- Downstream: ATR regulates (effect not stated) ZSCAN5A by phosphorylation. Stokes et al (Comb Lab) [Stokes 2007, PMID 18077418]
- Downstream: ATR regulates (effect not stated) ZNF16 by phosphorylation. Stokes et al (Comb Lab) [Stokes 2007, PMID 18077418]
- Downstream: ATR regulates (effect not stated) YEATS2 by phosphorylation. Stokes et al (Comb Lab) [Stokes 2007, PMID 18077418]
- Downstream: ATR regulates (effect not stated) ZC3H8 by phosphorylation. Stokes et al (Comb Lab) [Stokes 2007, PMID 18077418]
- Downstream: ATR regulates (effect not stated) VRK1 by phosphorylation. Stokes et al (Comb Lab) [Stokes 2007, PMID 18077418]
- Downstream: ATR regulates (effect not stated) PHIP by phosphorylation. Stokes et al (Comb Lab) [Stokes 2007, PMID 18077418]
- Downstream: ATR regulates (effect not stated) WTAP by phosphorylation. Stokes et al (Comb Lab) [Stokes 2007, PMID 18077418]
- Downstream: ATR regulates (effect not stated) YAP1 by phosphorylation. Stokes et al (Comb Lab) [Stokes 2007, PMID 18077418]
- Downstream: ATR regulates (effect not stated) UGP2 by phosphorylation. Stokes et al (Comb Lab) [Stokes 2007, PMID 18077418]
- Downstream: ATR regulates (effect not stated) ZC3H14 by phosphorylation. Stokes et al (Comb Lab) [Stokes 2007, PMID 18077418]
- Downstream: ATR regulates (effect not stated) USP34 by phosphorylation. Stokes et al (Comb Lab) [Stokes 2007, PMID 18077418]
- Downstream: ATR regulates (effect not stated) UTP14A by phosphorylation. Stokes et al (Comb Lab) [Stokes 2007, PMID 18077418]
- Downstream: ATR regulates (effect not stated) UBXN4 by phosphorylation. Stokes et al (Comb Lab) [Stokes 2007, PMID 18077418]
- Downstream: ATR regulates (effect not stated) UBTF by phosphorylation. Stokes et al (Comb Lab) [Stokes 2007, PMID 18077418]
- Downstream: ATR regulates (effect not stated) SAE1 by phosphorylation. Stokes et al (Comb Lab) [Stokes 2007, PMID 18077418]
- Downstream: ATR regulates (effect not stated) THRAP3 by phosphorylation. Stokes et al (Comb Lab) [Stokes 2007, PMID 18077418]
- Downstream: ATR regulates (effect not stated) TRIT1 by phosphorylation. Stokes et al (Comb Lab) [Stokes 2007, PMID 18077418]
- Downstream: ATR regulates (effect not stated) TOPBP1 by phosphorylation. Stokes et al (Comb Lab) [Stokes 2007, PMID 18077418]
- Downstream: ATR regulates (effect not stated) TOR1AIP2 by phosphorylation. Stokes et al (Comb Lab) [Stokes 2007, PMID 18077418]
- Downstream: ATR regulates (effect not stated) TMEM154 by phosphorylation. Stokes et al (Comb Lab) [Stokes 2007, PMID 18077418]
- Downstream: ATR regulates (effect not stated) TMEM164 by phosphorylation. Stokes et al (Comb Lab) [Stokes 2007, PMID 18077418]
- Downstream: ATR regulates (effect not stated) SH3PXD2A by phosphorylation. Stokes et al (Comb Lab) [Stokes 2007, PMID 18077418]
- Downstream: ATR activates (+) TP53 by phosphorylation. Ser15 Ser18 (Tomimatsu 2007) [Tomimatsu 2007, PMID 17272272] [Khanna 1998, PMID 9843217] [Canman 1998, PMID 9733515] [Banin 1998, PMID 9733514]
- Downstream: ATR activates (+) CEP164 by phosphorylation [Sivasubramaniam 2008, PMID 18283122]
- Downstream: ATR activates (+) UIMC1 by phosphorylation. After exposer to UV (Phosphorylation on Serin 205) [Yan 2008, PMID 18519686]
- Downstream: ATR activates (+) FANCA by phosphorylation [Collins 2008, PMID 19109555]
- Downstream: ATR activates (+) SP1 by phosphorylation [Iwahori 2008, PMID 18619531]
- Downstream: ATR inhibits (-) EXO1 by phosphorylation [El-Shemerly 2008, PMID 18048416]
- Downstream: ATR activates (+) the regulation of FANCD2 by FANCL, acting on FANCL [Andreassen 2004, PMID 15314022]
- Downstream: ATR activates (+) the regulation of FANCD2 by FANC(A-B-C-E-F-G-L-M) by mrna stability, acting on FANCL [Andreassen 2004, PMID 15314022]
- Downstream: ATR activates (+) HERC2 by phosphorylation [Bekker-Jensen 2010, PMID 20023648]
- Downstream: ATR activates (+) FANCD2 by phosphorylation [Ho 2006, PMID 16943440]
- Downstream: ATR activates (+) MCM2 by phosphorylation. Stokes et al (Comb Lab)
The 2nd and 3rd references are bazsed on Xenopus laevis [Yoo 2004, PMID 15448142] [Trenz 2008, PMID 18309293] [Stokes 2007, PMID 18077418]
- Downstream: ATR activates (+) SMC1A by phosphorylation [Stokes 2007, PMID 18077418] [Zhong 2005, PMID 16087684]
- Downstream: ATR activates (+) BRCA1 by phosphorylation [Mu 2007, PMID 17478428] [Foray N 2003, PMID 12773400] [Krum 2010, PMID 20936109]
- Downstream: ATR activates (+) CHEK1 by phosphorylation [Takai 2000, PMID 10859163] [Chini 2003, PMID 12766152] [S?rensen 2004, PMID 15190204] [Liu 2000, PMID 10859164] [Zhao 2001, PMID 11390642] [Smits 2006, PMID 16360315] [Chen 2004, PMID 15279789] [Kumagai 2000, PMID 11090622] [Uto 2004, PMID 15272308] [Bartek 2003, PMID 12781359] [Myers 2006, PMID 16431910]
- Downstream: ATR activates (+) RAD17 by phosphorylation [Bao S 2001, PMID 11418864]
- Downstream: ATR activates (+) 911-complex by phosphorylation, acting on RAD1. In xenofus [Lupardus 2006, PMID 16436514]
- Downstream: ATR activates (+) H2AX by phosphorylation [Yang 2003, PMID 12919958]
- Interacts with: CHD4 (IP) [PMID 10545197]; CLK2 [PMID 19097996]; MSH2 [PMID 14657349, 21285353]; TP53 (Y2H) [PMID 17145710]; CREB1 (Y2H) [PMID 17145710]; TELO2 (IP) [PMID 18160036]; TTI1 (IP) [PMID 20427287, 20810650]; AATF (Y2H) [PMID 17145710]; IKBKG (IP) [PMID 18583959]; BRCA1 (IP) [PMID 16713569]; XPA (IP) [PMID 19586908]; HDAC2 (IP) [PMID 10545197]